MNXR184323: Folatepolyglutamate(n)

Reaction: (6S)-5,6,7,8-tetrahydrofolate + 2 L-glutamate = a tetrahydrofolate + 2 H2O
Not balanced or not checked.
Compounds:
- (6S)-5,6,7,8-tetrahydrofolate (MNXM1103936; chebi:57453), C19H21N7O6, charge -2, SMILES NC1=NC2=C(N[C@@H](CNC3=CC=C(C(=O)N[C@@H](CCC(=O)[O-])C(=O)[O-])C=C3)CN2)C(=O)N1
- L-glutamate (MNXM741173; chebi:29985), C5H8NO4, charge -1, SMILES [NH3+][C@@H](CCC(=O)[O-])C(=O)[O-]
- a tetrahydrofolate (MNXM13027; metacycM:THF-GLU-N), C19H21N7O5*, charge -1, SMILES [*]C(=O)CC[C@H](NC(=O)C1=CC=C(NC[C@H]2CNC3=C(N2)C(=O)NC(N)=N3)C=C1)C(=O)[O-]
- H2O (WATER; mnx:WATER), H2O, charge 0, SMILES [H]O[H]
EC numbers: 3.4.19.9 (folate gamma-glutamyl hydrolase)

The same reaction in each source database:
- ModelSEED rxn41933 (Folatepolyglutamate(n)): 2 H2O + THF-GLU-N = 2 L-Glutamate + Tetrahydrofolate
